Pathway figure: Regulation of connexin- and pannexin-based channels by cytokines released from activated microglia
Paper: Connexins and Pannexins: New Insights into Microglial Functions and Dysfunctions. Rosario Gajardo-Gómez, et al. Front Mol Neurosci. 2016;9:86. PMC5031785, F2
Text mining of the figure suggests these Homo sapiens genes: GJB1, PANX1, IRF6, GJA1, NFKB1, IL1RAP, AGER, IL18, TNFRSF1A, TNF

Caption: Regulation of connexin- and pannexin-based channels by cytokines released from activated microglia. Advanced glycation end-products (AGEs) and lipopolysaccharide (LPS) stimulate the receptor for age (RAGE) and Toll-like receptor 4 (TLR4) receptors (1), respectively, resulting in activation of the nuclear factor-κβ; (NF-κβ) pathway (2). This pathway induces the autocrine/paracrine release of tumor necrosis factor-α; (TNF-α), which acts upon its receptor TNFR1 (3) and leads to the activation of glutaminase and the further release of glutamate through Cx32 HCs (4). In parallel, NF-κβ signaling promotes the autocrine/paracrine release of interleukin-1β; (IL-1β), which acts upon its receptor as well as accessory proteins (IL1RI and IL1RAcP; 5) and leads to the release of ATP through Cx43 HCs and Panx1 channels (CHs) via an unknown mechanism (6). Additionally, IL-1β signaling favors the opening of GJCs composed of Cx43.
